RRT6 (SGD:S000003114)
GO-CAM causal activity model. Organism: Saccharomyces cerevisiae S288C.

Annotated activities:
- RRT6 has no recorded biological process [no data found: GO_REF:0000015]
- RRT6 has no recorded molecular function [no data found: GO_REF:0000015]
Other statements:
- RRT6 (located in cytosol) [direct assay: PMID 40704575]